Organism: Mus musculus
Source: TRRUST v2
Content: regulatory links found by sentence-based text mining and checked by hand

Targets, direction not stated (1):
- Ins2 (insulin II): PMID 21592955

Transcription factor: Klf11 (Kruppel-like transcription factor 11)
